The Cyclic oligonucleotide-based Antiphage Signaling System (CBASS) Family (TC 1.B.97)
============================================================

Transporter Classification Database family. Class 1: Channels/Pores; subclass 1.B: β-Barrel Porins.

The Cyclic oligonucleotide-based Antiphage Signaling System (CBASS) Family Cyclic oligonucleotide-based antiphage signaling systems (CBASS) are encoded by antiviral defense operons that protect bacteria from phage replication. Duncan-Lowey et al. 2021 iendtified a widespread class of CBASS transmembrane (TM) effector proteins that respond to antiviral nucleotide signals and limit phage propagation through direct membrane disruption. Crystal structures of the Yersinia TM effector, Cap15, revealed a compact 8-stranded beta-barrel scaffold that forms a cyclic dinucleotide receptor domain that oligomerizes upon activation. They demonstrated that activated Cap15 relocalizes throughout the cell and specifically induces rupture of the inner membrane. Screening for active effectors, they identified the functions of distinct families of CBASS TM effectors and demonstrated that cell death via disruption of inner-membrane integrity is a common mechanism of defense. These results reveal the function of the most prominent class of effector protein in CBASS immunity and define disruption of the inner membrane as a widespread strategy of abortive infection in bacterial phage defense (Duncan-Lowey et al. 2021).